Pathway figure: Simplified circuitry cartoon showing the interaction between PDE10A pathway and dopaminergic signaling in medium spiny neurons (MSNs) of striatum
Paper: In Vivo Characterization of Two 18F-Labeled PDE10A PET Radioligands in Nonhuman Primate Brains. Hui Liu, et al. ACS Chem Neurosci. ;9(5):1066-1073. PMC5955820, Figure 6
Text mining of the figure suggests these Homo sapiens genes: MFAP1, PDE10A

Caption: Simplified circuitry cartoon showing the interaction between PDE10A pathway and dopaminergic signaling in medium spiny neurons (MSNs) of striatum. Intercellular cAMP levels in MSNs is modulated by adenylate cyclase and PDE10A. Adenylate cyclase, which catalyzes the conversion of ATP to cAMP, is activated by D1 signaling and suppressed by D2 signaling. Concordantly, D2 inhibition induced by (−)-eticlopride removes the suppression of adenylate cyclase, resulting in increased cAMP levels, which lead to compensatory upregulation of PDE10A to hydrolyze overexpressed cAMP.
